Bglap2: innate immunity interactions
Curated in InnateDB. Organism: Mus musculus.

- Bglap2 physically interacts with Lef1 (physical interaction; Bglap2 dna). electrophoretic mobility shift assay, PMID 12551949